Reaction: 1-Alkyl-sn-glycero-3-phosphate + NADP+ <=> O-Alkylglycerone phosphate + NADPH + H+
KEGG reaction R04360

Equation
1-Alkyl-sn-glycero-3-phosphate + NADP+ <=> O-Alkylglycerone phosphate + NADPH + H+

Compounds
- NADPH (C00005, C21H30N7O17P3)
- NADP+ (C00006, C21H29N7O17P3)
- H+ (C00080, H)
- O-Alkylglycerone phosphate (C03715, C3H6O6PR)
- 1-Alkyl-sn-glycero-3-phosphate (C03968, C3H8O6PR)

Substrate-product pairs
- NADPH / NADP+ (RC00001)
- O-Alkylglycerone phosphate / 1-Alkyl-sn-glycero-3-phosphate (RC00029)

Pathways
- Ether lipid metabolism (map00565)
- Metabolic pathways (map01100)

Enzymes
- acylglycerone-phosphate reductase (EC 1.1.1.101)

Orthologs
- 1-acylglycerone phosphate reductase (AYR1, K06123): budding yeast AYR1

Cross-references
- RHEA: 36178
